Equation: (S)-3-methyl-2-oxopentanoate + H(+) = 2-methylbutanal + CO2
Left side:
- (S)-3-methyl-2-oxopentanoate [(S)-3-methyl-2-oxovalerate]: CHEBI:35146; formula C6H9O3, charge -1; SMILES CC[C@H](C)C(=O)C(=O)[O-]
- H(+) [hydron]: CHEBI:15378; formula H, charge 1; SMILES [H+]
Right side:
- 2-methylbutanal: CHEBI:16182; formula C5H10O, charge 0; SMILES CCC(C)C=O
- CO2 [carbon dioxide]: CHEBI:16526; formula CO2, charge 0; SMILES O=C=O
Reaction SMILES (left to right): CC[C@H](C)C(=O)C(=O)[O-].[H+]>>[H]C(=O)C(C)CC.O=C=O
Status: approved, chemically balanced.
Specific form of: a 2-oxocarboxylate + H(+) = an aldehyde + CO2 (RHEA:11628)

Enzymes curated in Swiss-Prot (5 proteins, 1 organisms):
- Saccharomyces cerevisiae (strain ATCC 204508 / S288c) (Baker's yeast): PDC1 (P06169; experimental; PMID:10753893); PDC5 (P16467; experimental; PMID:10753893); PDC6 (P26263; experimental; PMID:10753893); ARO10 (Q06408; experimental; PMID:10753893); THI3 (Q07471; experimental; PMID:10753893)

Literature: PMID:3142877, PMID:10753893

Enzyme classification: EC 4.1.1.72, branched-chain-2-oxoacid decarboxylase
Gene Ontology function: GO:0047433 branched-chain-2-oxoacid decarboxylase activity
Cross-references: MetaCyc 4.1.1.72-RXN; KEGG R03894
Rhea entry RHEA:21108.
